N-acetylglucosaminyldiphosphodolichol N-acetylglucosaminyltransferase
Rhea reaction RHEA:23380

Enzyme classification: EC 2.4.1.141, N-acetylglucosaminyldiphosphodolichol N-acetylglucosaminyltransferase
Equation: an N-acetyl-alpha-D-glucosaminyl-diphospho-di-trans,poly-cis-dolichol + UDP-N-acetyl-alpha-D-glucosamine = an N,N'-diacetylchitobiosyl-diphospho-di-trans,poly-cis-dolichol + UDP + H(+)
Left side:
- an N-acetyl-alpha-D-glucosaminyl-diphospho-di-trans,poly-cis-dolichol: POLYMER:19507; formula C28H49NO12P2(C5H8)n-1, charge (-2)(0)n-1; polymer of CHEBI:58427
- UDP-N-acetyl-alpha-D-glucosamine [UDP-N-acetyl-α-D-glucosamine(2−)]: CHEBI:57705; formula C17H25N3O17P2, charge -2; SMILES CC(=O)N[C@H]1[C@@H](OP(=O)([O-])OP(=O)([O-])OC[C@H]2O[C@@H](n3ccc(=O)[nH]c3=O)[C@H](O)[C@@H]2O)O[C@H](CO)[C@@H](O)[C@@H]1O
Right side:
- an N,N'-diacetylchitobiosyl-diphospho-di-trans,poly-cis-dolichol: POLYMER:19510; formula C36H62N2O17P2(C5H8)n-1, charge (-2)(0)n-1; polymer of CHEBI:57269
- UDP [UDP(3−)]: CHEBI:58223; formula C9H11N2O12P2, charge -3; SMILES O=c1ccn([C@@H]2O[C@H](COP(=O)([O-])OP(=O)([O-])[O-])[C@@H](O)[C@H]2O)c(=O)[nH]1
- H(+) [hydron]: CHEBI:15378; formula H, charge 1; SMILES [H+]
Status: approved, chemically balanced.
Gene Ontology function: GO:0004577 N-acetylglucosaminyldiphosphodolichol N-acetylglucosaminyltransferase activity
Cross-references: MetaCyc 2.4.1.141-RXN; KEGG R04494

Enzymes curated in Swiss-Prot (14 proteins, 14 organisms):
- Homo sapiens (Human): ALG13, UDP-N-acetylglucosamine transferase subunit ALG13 (Q9NP73; physiological direction left-to-right; experimental; PMID:22492991, PMID:36200043)
- Aspergillus fumigatus (strain ATCC MYA-4609 / CBS 101355 / FGSC A1100 / Af293) (Neosartorya fumigata): alg13, UDP-N-acetylglucosamine transferase subunit alg13 (Q4WQN1)
- Candida albicans (strain SC5314 / ATCC MYA-2876) (Yeast): ALG13, UDP-N-acetylglucosamine transferase subunit ALG13 (Q5ABE5)
- Candida glabrata (strain ATCC 2001 / BCRC 20586 / JCM 3761 / NBRC 0622 / NRRL Y-65 / CBS 138) (Yeast) (Nakaseomyces glabratus): ALG13, UDP-N-acetylglucosamine transferase subunit ALG13 (Q6FVR6)
- Cryptococcus deneoformans (strain B-3501A) (Cryptococcus neoformans var. neoformans serotype D): ALG13, UDP-N-acetylglucosamine transferase subunit ALG13 (P0CN89)
- Cryptococcus deneoformans (strain JEC21 / ATCC MYA-565) (Cryptococcus neoformans var. neoformans serotype D): ALG13, UDP-N-acetylglucosamine transferase subunit ALG13 (P0CN88)
- Debaryomyces hansenii (strain ATCC 36239 / CBS 767 / BCRC 21394 / JCM 1990 / NBRC 0083 / IGC 2968) (Yeast) (Torulaspora hansenii): ALG13, UDP-N-acetylglucosamine transferase subunit ALG13 (Q6BST1)
- Eremothecium gossypii (strain ATCC 10895 / CBS 109.51 / FGSC 9923 / NRRL Y-1056) (Yeast) (Ashbya gossypii): ALG13, UDP-N-acetylglucosamine transferase subunit ALG13 (Q750J3)
- Kluyveromyces lactis (strain ATCC 8585 / CBS 2359 / DSM 70799 / NBRC 1267 / NRRL Y-1140 / WM37) (Yeast) (Candida sphaerica): ALG13, UDP-N-acetylglucosamine transferase subunit ALG13 (Q6CXY0)
- Mus musculus (Mouse): Alg13, UDP-N-acetylglucosamine transferase subunit ALG13 (Q9D8C3; physiological direction left-to-right; by similarity)
- Rattus norvegicus (Rat): Alg13, UDP-N-acetylglucosamine transferase subunit ALG13 (Q5I0K7; physiological direction left-to-right; by similarity)
- Saccharomyces cerevisiae (strain ATCC 204508 / S288c) (Baker's yeast): ALG13, UDP-N-acetylglucosamine transferase subunit ALG13 (P53178)
- Schizosaccharomyces pombe (strain 972 / ATCC 24843) (Fission yeast): alg13, UDP-N-acetylglucosamine transferase subunit alg13 (O14190)
- Yarrowia lipolytica (strain CLIB 122 / E 150) (Yeast) (Candida lipolytica): ALG13, UDP-N-acetylglucosamine transferase subunit ALG13 (Q6C3P1)

Literature: PMID:192724, PMID:6215245
